Target: GPR156
Organism: Homo sapiens
Identifier: Q8NFN8
Protein name: Probable G protein-coupled receptor 156

Regulation collected from pathway and interaction resources:
- AR (Androgen receptor) regulates transcription of GPR156 [HTRIdb; PMID 20610535]
- CTCF (Transcriptional repressor CTCF) represses transcription of GPR156 [ENCODE-proximal, JASPAR, ORegAnno, PAZAR, DoRothEA confidence A; PMID 22951020]
- E2F4 (Transcription factor E2F4) regulates transcription of GPR156 [HTRIdb; PMID 17531812]

Intercellular roles and location: cell surface, extracellular, plasma membrane, plasma membrane transmembrane, receptor, transmembrane